Reactions and enzymes of one metabolic pathway
- lactaldehyde dehydrogenase (EC 1.2.1.22) [Escherichia coli K-12 aldA]; aldehyde dehydrogenase (NAD+) (EC 1.2.1.3) [Homo sapiens ALDH1A1, ALDH1B1, ALDH3A2, ALDH3B2, ALDH7A1, ALDH9A1, ALDH2; Mus musculus Aldh1a1, Aldh1a7, Aldh1b1, Aldh3a2, Aldh3b2, Aldh3b3, Aldh7a1, Aldh9a1, Aldh2; Saccharomyces cerevisiae S288C ALD2, ALD3, HFD1; Arabidopsis thaliana ALDH22A1, ALDH2B4, ALDH2B7, ALDH2C4, ALDH3F1, ALDH3H1, ALDH3I1, ALDH7B4; Bacillus subtilis subsp. subtilis str. 168 ywdH, aldX, dhaS, aldY]: (S)-lactaldehyde + NAD+ + H2O = (S)-lactate + NADH + H+
   note: natural substrates
   ids: KEGG R01446; MetaCyc LACTALDDEHYDROG-RXN; SABIO-RK 164; BRENDA BR29393
-  (EC 1.1.5.M6): electron-transfer quinone + (S)-lactate = electron-transfer quinol + pyruvate
   note: natural substrates
   ids: MetaCyc L-LACTDEHYDROGFMN-RXN
Gene names in square brackets are Swiss-Prot proteins with that EC number.

Pathway: L-lactaldehyde degradation (aerobic) (MetaCyc pathway; reactions matched in BKMS-react)